Organism: Neisseria meningitidis serogroup C / serotype 2a (strain ATCC 700532 / DSM 15464 / FAM18)

Member: NADPH-dependent 7-cyano-7-deazaguanine reductase, gene queF (NMC1854), UniProt A1KVW5, EC 1.7.1.13
  7-aminomethyl-7-carbaguanine + 2 NADP(+) = 7-cyano-7-carbaguanine + 2 NADPH + 3 H(+) [RHEA:13409]
  Location: Cytoplasm
  Function: Catalyzes the NADPH-dependent reduction of 7-cyano-7-deazaguanine (preQ0) to 7-aminomethyl-7-deazaguanine (preQ1).
  Evidence for the pathway: by sequence model
Member: Queuine tRNA-ribosyltransferase, gene tgt (NMC0671), UniProt A1KSY1, EC 2.4.2.29
  7-aminomethyl-7-carbaguanine + guanosine(34) in tRNA = 7-aminomethyl-7-carbaguanosine(34) in tRNA + guanine [RHEA:24104]
  Cofactors: Zn(2+)
  Evidence for the pathway: by sequence model

Pathway: tRNA-queuosine biosynthesis (trna modification) in Neisseria meningitidis serogroup C / serotype 2a (strain ATCC 700532 / DSM 15464 / FAM18).
